# MYO18A
Organism: Homo sapiens
Identifier: O95411
Protein name: Putative TGFB1-induced anti-apoptotic factor 1

Regulation collected from pathway and interaction resources:
- MYLK (Myosin light chain kinase, smooth muscle) activates MYO18A [CA1; PMID 4522294, 6893940, 6934518]
- RIPK3 (Receptor-interacting serine/threonine-protein kinase 3) acts on MYO18A [PhosphoPoint, SPIKE; PMID 14743216, 17145710]
- JAK3 (Tyrosine-protein kinase JAK3) acts on MYO18A [HPRD, PhosphoPoint; PMID 10733938]
- PPP1R12B (Protein phosphatase 1 regulatory subunit 12B) inhibits MYO18A [CA1; PMID 186030]
- AR (Androgen receptor) regulates transcription of MYO18A [HTRIdb; PMID 20610535]
- STAT1 (Signal transducer and activator of transcription 1-alpha/beta) regulates transcription of MYO18A [PAZAR, ReMap, DoRothEA confidence B; PMID 17558387]
- Binding partners, no direction known: ARAF [SPIKE; PMID 20936779]; ATXN1 [HPRD, SPIKE; PMID 16713569, 17145710]; GOLPH3 [HINT, IntAct, SPIKE; PMID 19837035, 24485452]; GRB2 [HINT, SPIKE; PMID 12577067, 20936779, 17145710]; MYO18A [HINT, SPIKE; PMID 18854160, 21368882]; PAK2 [SPIKE; PMID 19923322]

Intercellular roles and location: intracellular